# CcmR regulon

Organism: Cyanothece sp. ATCC 51142
Source: RegPrecise 3
Regulator type: Transcription factor
Regulation mode: repressor
Size: 22 genes in 8 operons
Method: comparative genomics reconstruction; positions are relative to the first gene's start codon

Regulated operons:
- cmpA-cmpB-cmpC-cmpD. Site: ATAGATAAATACCTAT at -299 (score 4.9). Genes: cmpA (cce_0305): Bicarbontate ABC transporter, substrate-binding protein; cmpB (cce_0304): Bicarbontate ABC transporter, permease protein; cmpC (cce_0303): Bicarbontate ABC transporter, ATP-binding protein 1; cmpD (cce_0302): Bicarbontate ABC transporter, ATP-binding protein 2.
- sbtB. Site: ATAGATTTTTGTCTTA at -52 (score 4.5). Genes: sbtB (cce_2937): Predicted membrane protein.
- glpX. Site: ATAGACTTTTGACTAA at -74 (score 5). Genes: glpX (cce_3974): Fructose-1,6-bisphosphatase II.
- bicA-nhaS-cce_1687-mnhC-mnhD-mnhE-mnhF-mnhG-slr2011-mnhB. Sites: ATAGTAATTAGCCTAT at -232 (score 4.5); ATAGAATCTAGTCTAT at -200 (score 5). Genes: bicA (cce_1689): Bicarbonate transporter; nhaS (cce_1688): Predicted sodium/hydrogen exchanger; cce_1687: Predicted membrane protein (COG3431); mnhC (cce_1686): Na/H antiporter, subunit C; mnhD (cce_1685): Na/H antiporter, subunit D; mnhE (cce_1684): Predicted Na/H antiporter, subunit E; mnhF (cce_1683): Na/H antiporter, subunit F; mnhG (cce_1682): Na/H antiporter, subunit G; slr2011 (cce_1681): Predicted subunit of the Na/H antiporter; mnhB (cce_1680): Na/H antiporter, subunit B.
- sbtA. Site: ATAGATCGATATATAT at -181 (score 4). Genes: sbtA (cce_2939): High-affinity, low-flux sodium dependent bicarbonate transporter.
- mnhD. Site: ATTGATTTTAGGCTAT at -180 (score 5.1). Genes: mnhD (cce_2494): Na/H antiporter, subunit D.
- ccmR. Sites: ATAGATTTATTTCAAC at -133 (score 4.3); ATGGAAATAAGTCTAT at -101 (score 4.8). Genes: ccmR (cce_3731): Carbon assimilation transcriptional regulator, LysR family.
- ndhF3-ndhD3-cupA. Site: ATAGACTTAATTCTAT at -74 (score 5.5). Genes: ndhF3 (cce_0603): NADH dehydrogenase subunit F; ndhD3 (cce_0604): NADH dehydrogenase subunit D; cupA (cce_0605): CO2 uptake protein.

Biological process: Carbon dioxide fixation
Regulator family: LysR
Regulator locus tag: cce_3731
Regulog: CcmR - Cyanobacteria
